Glutamate Metabolism in the Brain Focusing on Astrocytes.
Glutamate Metabolism in the Brain Focusing on Astrocytes. Arne Schousboe, et al. Adv Neurobiol. ;11:13-30. PMC4667713, F2

Schematic representation of complete oxidation of glutamate via the ”pyruvate recycling pathway” (essential enzymes in red) and de novo synthesis of glutamate and glutamine from glucose via pyruvate carboxylase (PC) (essential enzymes in blue) in astrocytes.For de novo synthesis of glutamate and glutamine, glucose is metabolized to acetyl CoA and oxaloacetate via pyruvate dehydrogenase and pyruvate carboxylase, respectively. Acetyl CoA and oxaloacetate condenses to citrate and subsequently, α-ketoglutarate (α-KG) is formed. α-Ketoglutarate is converted to glutamate catalyzed by aspartate aminotransferase (AAT) and via an amidation, catalyzed by the energy requiring enzyme glutamine synthetase (GS), glutamine may be formed. The complete oxidation of glutamate is initiated by oxidative deamination catalyzed by glutamate dehydrogenase (GDH) and oxidative decarboxylation of α-ketoglutarate to succinyl CoA catalyzed by α-ketoglutarate dehydrogenase (KGDH). The carbon skeleton is subsequently converted into malate via multiple steps in the tricarboxylic acid (TCA) cycle and pyruvate via malic enzyme (ME). Alternatively, the concerted action of phosphoenolpyruvate carboxykinase (PEPCK) and pyruvate kinase (PK) converts oxaloacetate (OAA) into pyruvate. The operation of ME or PEPCK plus PK in the direction of pyruvate is necessary for complete oxidation of glutamate. Pyruvate re-enters the TCA cycle via pyruvate dehydrogenase (PDH) and the carbon skeleton originating from glutamate may through this pathway be completely oxidized to CO2 in the TCA cycle. Asp, aspartate.
